GLUCURONOXYLAN-4-O-METHYL-D-GLUCURONATE (cpd27110) in ModelSEED biochemistry

formula C7H10O7R, charge -1; SMILES *O[C@H]1O[C@H](C(=O)[O-])[C@@H](OC)[C@H](O)[C@H]1O

Synonyms: 4-O-methyl-alpha-D-glucuronate derivative; [glucuronoxylan] 4-O-methyl-D-glucuronate

MetaCyc GLUCURONOXYLAN-4-O-METHYL-D-GLUCURONATE; ChEBI 171668

Formed in:
- S-Adenosyl-L-methionine + GLUCURONOXYLAN-D-GLUCURONATE <=> S-Adenosyl-homocysteine + H+ + GLUCURONOXYLAN-4-O-METHYL-D-GLUCURONATE (rxn19823, EC 2.1.1.112)
- H2O + a 4-O-methyl-alpha-D-glucuronosyl ester derivative <=> Alcohol + H+ + GLUCURONOXYLAN-4-O-METHYL-D-GLUCURONATE (rxn56318)
- H2O + a 4-O-methyl-alpha-D-glucuronosyl ester derivative <=> H+ + GLUCURONOXYLAN-4-O-METHYL-D-GLUCURONATE + a lignin (rxn59825)